Organism: Homo sapiens
Source: TRRUST v2
Content: regulatory links found by sentence-based text mining and checked by hand

Repressed targets (2):
- EGFR (epidermal growth factor receptor): PMID 19154774
- REG4 (regenerating family member 4): PMID 18643869

Targets, direction not stated (1):
- CEP55 (centrosomal protein 55): PMID 18948538

Transcription factor: TSG101 (tumor susceptibility 101)
